Pathway figure: Deep, Staged Transcriptomic Resources for the Novel Coleopteran Models Atrachya menetriesi and Callosobruchus maculatus
Paper: Deep, Staged Transcriptomic Resources for the Novel Coleopteran Models Atrachya menetriesi and Callosobruchus maculatus. Matthew A. Benton, et al. PLoS One. 2016;11(12):e0167431. PMC5132259, Fig 7

Caption: A) the Wnt signalling pathway in canonical and non-canonical contexts, B) the Hedgehog signalling pathway and C) the Notch signalling pathway. Coloration of genes indicates presence, absence or ancestral absence from the Coleoptera as detailed in the key, which also gives other information as noted. All genes automatically annotated by KEGG KAAS server, with the exception of PAR-1, which was manually annotated.
